Aromatics (cpd36753) in ModelSEED biochemistry

Synonyms: an aromatic compound

MetaCyc Aromatics

Formed in:
- Aromatics [inside] <=> Aromatics [outside] (rxn47454)